NR2E3: pathway-derived functional interactions
Reactome functional interaction network. Organism: Homo sapiens.

- NR2E3 is functionally linked, without direction, to [same complex, shared input] MED1, NCOR1, NCOR2.